MNXR167696: reaction in the MetaNetX namespace

Reaction: 3-hydroxydodecanoate + H(+) + O2 + NADPH = 3,12-dihydroxydodecanoate + NADP(+) + H2O
Mass and charge balanced.
Compounds:
- 3-hydroxydodecanoate (MNXM1369063; chebi:76616), C12H23O3, charge -1, SMILES CCCCCCCCCC(O)CC(=O)[O-]
- H(+) (MNXM1; mnx:PROTON), H, charge 1, SMILES [H+]
- O2 (MNXM735438; chebi:15379), O2, charge 0, SMILES O=O
- NADPH (MNXM738702; chebi:57783), C21H26N7O17P3, charge -4, SMILES NC(=O)C1=CN([C@@H]2O[C@H](COP(=O)([O-])OP(=O)([O-])OC[C@H]3O[C@@H](N4C=NC5=C4N=CN=C5N)[C@H](OP(=O)([O-])[O-])[C@@H]3O)[C@@H](O)[C@H]2O)C=CC1
- 3,12-dihydroxydodecanoate (MNXM150762; chebi:76618), C12H23O4, charge -1, SMILES O=C([O-])CC(O)CCCCCCCCCO
- NADP(+) (MNXM5; chebi:58349), C21H25N7O17P3, charge -3, SMILES NC(=O)C1=CC=C[N+]([C@@H]2O[C@H](COP(=O)([O-])OP(=O)([O-])OC[C@H]3O[C@@H](N4C=NC5=C4N=CN=C5N)[C@H](OP(=O)([O-])[O-])[C@@H]3O)[C@@H](O)[C@H]2O)=C1
- H2O (WATER; mnx:WATER), H2O, charge 0, SMILES [H]O[H]

The same reaction in each source database:
- Rhea 39739: 3-hydroxydodecanoate + NADPH + O2 + H(+) = 3,12-dihydroxydodecanoate + NADP(+) + H2O
